Type: protein
Organism: Homo sapiens

Targets:
[this protein] up-regulates NOTCH1 by binding. PMID 22479394
[this protein] up-regulates the activity of INSR by cleavage. PMID 25527501
[this protein] up-regulates the activity of S (Spike glycoprotein, Severe acute respiratory syndrome coronavirus 2) by cleavage. PMID 32362314
[this protein] up-regulates the activity of VWF by cleavage. PMID 8218226

Regulator: FURIN
Identifier: P09958
Protein name: Furin